MED12L (Homo sapiens): relations recorded in Comparative Toxicogenomics Database
Pathway Commons computed the links between genes from records about chemicals. Many just mean that two genes share a chemical or a treatment in the cited papers.

MED12L has its expression controlled by ESR2 [PMID 20404318].
MED12L has its state changed by AQP7 [PMID 11972053, 32406909]; AQP9 [PMID 11972053, 19341753, 32406909]; AS3MT [PMID 28537708, 32406909]; CTSL [PMID 23968587, 32406909]; GSTO1 [PMID 16930657, 32406909]; PNP [PMID 12928150, 19248796, 32406909]; SLCO1B1 [PMID 16479312, 32406909].
MED12L is affected by (-)-epigallocatechin 3-gallate [PMID 22079256]; 17beta-estradiol [PMID 20404318, 31614463]; 2,2',4,4'-Tetrabromodiphenyl ether [PMID 31675489]; 2,4,6-tribromophenol [PMID 31675489]; 2,4-dibromophenyl 2,4,6-tribromophenyl ether [PMID 31675489]; 3,3',5,5'-tetrabromobisphenol A [PMID 31675489]; Arsenic [PMID 25304211]; N(alpha)-methyl-L-tryptophan [PMID 31054353]; aflatoxin B1 [PMID 27153756]; aristolochic acid A [PMID 33212167]; arsenite(3-) [PMID 32406909]; benzo[a]pyrene [PMID 27901495]; bisphenol A [PMID 31601247, 31675489]; cisplatin [PMID 27392435]; decabromodiphenyl ether [PMID 31675489]; perfluorohexanesulfonic acid [PMID 25812627]; perfluorononanoic acid [PMID 25812627]; potassium chromate [PMID 22079256]; sunitinib [PMID 31533062]; urethane [PMID 28818685].
MED12L is in a complex with G3BP1.